Caption: Biosynthetic pathways of isoprene units such as isopentenyl pyrophosphate (IPP) and dimethylallyl pyrophosphate (DMAPP). Mevalonate pathway, Methylerythritol 4-phosphate and Taxol biosynthesis from the isoprene units. Biosynthesis of terpenoids in fungi. Mevalonate and isoprenoids pathways are the main sources of isopentenyl pyrophosphate (IPP) and dimethyl allyl pyrophosphate (DMAPP) (isoprene units, C5). Farnesyl pyrophosphate (FPP) is the precursors of diterpenoids (Taxol, C20) by condensation reactions catalyzed by geranylgeranyl pyrophosphate synthase (GGPPS). Abbreviations of enzymes; GPPS, geranyl pyrophosphate synthase; FPPS, Farnesyl pyrophosphate synthase; GGPPS, geranylgeranyl pyrophosphate synthase; TS, taxa-4(5),11(12)-diene synthase; DAPT, baccatin III -13-O-(3-phenylpyropanyoyl) transferase (DAPT).
Paper: Exploiting the Biosynthetic Potency of Taxol from Fungal Endophytes of Conifers Plants; Genome Mining and Metabolic Manipulation. Ashraf S.A. El-Sayed, et al. Molecules. 2020 Jul;25(13):3000. PMC7412027, F2
Pathway figure: Biosynthetic pathways of isoprene units such as isopentenyl pyrophosphate (IPP) and dimethylallyl pyrophosphate (DMAPP)
